MNXR182373: RXN66-16.c.metaexp.NAD_NADH

Reaction: NADH (MNXM10) + H(+) (MNXM1) + 4alpha-hydroxymethyl-4beta-methyl-5alpha-cholest-8-en-3beta-ol (MNXM726095) + O2 (MNXM735438) = 4alpha-hydroxyformyl-4beta-methyl-5alpha-cholest-8-en-3beta-ol (MNXM726079) + NAD(+) (MNXM8) + 2 H2O (WATER)
Mass and charge balanced.
Compounds:
- NADH (MNXM10; chebi:57945), C21H27N7O14P2, charge -2, SMILES NC(=O)C1=CN([C@@H]2O[C@H](COP(=O)([O-])OP(=O)([O-])OC[C@H]3O[C@@H](N4C=NC5=C4N=CN=C5N)[C@H](O)[C@@H]3O)[C@@H](O)[C@H]2O)C=CC1
- H(+) (MNXM1; mnx:PROTON), H, charge 1, SMILES [H+]
- 4alpha-hydroxymethyl-4beta-methyl-5alpha-cholest-8-en-3beta-ol (MNXM726095; chebi:87045), C29H50O2, charge 0, SMILES CC(C)CCC[C@@H](C)[C@H]1CC[C@H]2C3=C(CC[C@]12C)[C@@]1(C)CC[C@H](O)[C@@](C)(CO)[C@@H]1CC3
- O2 (MNXM735438; chebi:15379), O2, charge 0, SMILES O=O
- 4alpha-hydroxyformyl-4beta-methyl-5alpha-cholest-8-en-3beta-ol (MNXM726079; chebi:87046), C29H48O2, charge 0, SMILES CC(C)CCC[C@@H](C)[C@H]1CC[C@H]2C3=C(CC[C@]12C)[C@@]1(C)CC[C@H](O)[C@@](C)(C=O)[C@@H]1CC3
- NAD(+) (MNXM8; chebi:57540), C21H26N7O14P2, charge -1, SMILES NC(=O)C1=CC=C[N+]([C@@H]2O[C@H](COP(=O)([O-])OP(=O)([O-])OC[C@H]3O[C@@H](N4C=NC5=C4N=CN=C5N)[C@H](O)[C@@H]3O)[C@@H](O)[C@H]2O)=C1
- H2O (WATER; mnx:WATER), H2O, charge 0, SMILES [H]O[H]
EC numbers: 1.14.13.72 (Transferred entry: 1.14.18.9)

The same reaction in each source database:
- ModelSEED rxn37468 (RXN66-16.c.metaexp.NAD_NADH): NADH + O2 + H+ + 4alpha-hydroxymethyl-4beta-methyl-5alpha-cholesta-8-en-3beta-ol = 2 H2O + NAD + 4alpha-formyl-4beta-methyl-5alpha-cholesta-8-en-3beta-ol
- ModelSEED rxn37470 (RXN66-16.e.metaexp.NAD_NADH): NADH + O2 + H+ + 4alpha-hydroxymethyl-4beta-methyl-5alpha-cholesta-8-en-3beta-ol = 2 H2O + NAD + 4alpha-formyl-4beta-methyl-5alpha-cholesta-8-en-3beta-ol
- ModelSEED rxn37472 (RXN66-16.r.metaexp.NAD_NADH): NADH + O2 + H+ + 4alpha-hydroxymethyl-4beta-methyl-5alpha-cholesta-8-en-3beta-ol = 2 H2O + NAD + 4alpha-formyl-4beta-methyl-5alpha-cholesta-8-en-3beta-ol
